Organism: Yersinia pestis bv. Antiqua (strain Angola)

Sub-pathway: 5-amino-1-(5-phospho-D-ribosyl)imidazole-4-carboxamide from 5-amino-1-(5-phospho-D-ribosyl)imidazole-4-carboxylate
Step 1 of 2: Phosphoribosylaminoimidazole-succinocarboxamide synthase, gene purC (YpAngola_A3135), UniProt A9R2H1, EC 6.3.2.6
  5-amino-1-(5-phospho-D-ribosyl)imidazole-4-carboxylate + L-aspartate + ATP = (2S)-2-[5-amino-1-(5-phospho-beta-D-ribosyl)imidazole-4-carboxamido]succinate + ADP + phosphate + 2 H(+) [RHEA:22628]
  Evidence for the pathway: by sequence model

Sub-pathway: 5-formamido-1-(5-phospho-D-ribosyl)imidazole-4-carboxamide from 5-amino-1-(5-phospho-D-ribosyl)imidazole-4-carboxamide (10-formyl THF route)
Step 1 of 1: Bifunctional purine biosynthesis protein PurH, gene purH (YpAngola_A0465), UniProt A9R8E1, EC 2.1.2.3, 3.5.4.10
  (6R)-10-formyltetrahydrofolate + 5-amino-1-(5-phospho-beta-D-ribosyl)imidazole-4-carboxamide = 5-formamido-1-(5-phospho-D-ribosyl)imidazole-4-carboxamide + (6S)-5,6,7,8-tetrahydrofolate [RHEA:22192]
  IMP + H2O = 5-formamido-1-(5-phospho-D-ribosyl)imidazole-4-carboxamide [RHEA:18445]
  Evidence for the pathway: by sequence model

Sub-pathway: IMP from 5-formamido-1-(5-phospho-D-ribosyl)imidazole-4-carboxamide
Step 1 of 1: Bifunctional purine biosynthesis protein PurH, gene purH (YpAngola_A0465), UniProt A9R8E1, EC 2.1.2.3, 3.5.4.10
  (6R)-10-formyltetrahydrofolate + 5-amino-1-(5-phospho-beta-D-ribosyl)imidazole-4-carboxamide = 5-formamido-1-(5-phospho-D-ribosyl)imidazole-4-carboxamide + (6S)-5,6,7,8-tetrahydrofolate [RHEA:22192]
  IMP + H2O = 5-formamido-1-(5-phospho-D-ribosyl)imidazole-4-carboxamide [RHEA:18445]
  Evidence for the pathway: by sequence model

Sub-pathway: N(2)-formyl-N(1)-(5-phospho-D-ribosyl)glycinamide from N(1)-(5-phospho-D-ribosyl)glycinamide (formate route)
Step 1 of 1: Formate-dependent phosphoribosylglycinamide formyltransferase, gene purT (YpAngola_A1634), UniProt A9R5W9, EC 6.3.1.21
  N(1)-(5-phospho-beta-D-ribosyl)glycinamide + formate + ATP => N(2)-formyl-N(1)-(5-phospho-beta-D-ribosyl)glycinamide + ADP + phosphate + H(+) [RHEA:24829]
  Evidence for the pathway: by sequence model

Sub-pathway: 5-amino-1-(5-phospho-D-ribosyl)imidazole from N(2)-formyl-N(1)-(5-phospho-D-ribosyl)glycinamide
Step 2 of 2: Phosphoribosylformylglycinamidine cyclo-ligase, gene purM (YpAngola_A3120), UniProt A9QZW5, EC 6.3.3.1
  2-formamido-N(1)-(5-O-phospho-beta-D-ribosyl)acetamidine + ATP = 5-amino-1-(5-phospho-beta-D-ribosyl)imidazole + ADP + phosphate + H(+) [RHEA:23032]
  Location: Cytoplasm
  Evidence for the pathway: by sequence model

Pathway: IMP biosynthesis via de novo pathway (purine metabolism) in Yersinia pestis bv. Antiqua (strain Angola).
